Relations of Homo sapiens RPL4P2 in Comparative Toxicogenomics Database, through Pathway Commons

RPL4P2 is affected by chloropicrin [PMID 26352163].